Causal activity model. Organism: Danio rerio.

1. activity of scd [mutant phenotype: PMID 35252813]
   is causally upstream of or within fat pad development [mutant phenotype: PMID 35252813]

Gene products: scd

Model: Fat pad development enabled by scd Drer